# hsa-miR-106b-5p

Organism: Mus musculus
Source: miRTarBase
Content: experimentally tested microRNA to target interactions; genes are those of the organism named

Weak evidence from HITS-CLIP聽, PMID 24038734 (2):
Fem1a Piwil2
